Protein: Krt8 (keratin 8)
Species: Mus musculus
Database: PhosphoSitePlus regulatory sites
Protein type: Cytoskeletal
UniProt: P11679

Modified sites with a known effect (3):
- S80 phosphorylation: TVNQSLLsPLKLEVD | domain Keratin_2_head | function: molecular association, regulation; intracellular localization | process: carcinogenesis, induced; apoptosis, inhibited; cytoskeletal reorganization | PMID 10623656; 16563375; 16818723; 33847415
- S431 phosphorylation: GYSGGLSsSYGGLTS | process: carcinogenesis, induced | PMID 33847415
- S438 phosphorylation: SSYGGLTsPGFSYGM | function: molecular association, regulation; intracellular localization | process: cytoskeletal reorganization | PMID 10623656; 16563375
